FadR regulon
Escherichia coli str. K-12 substr. MG1655, RegPrecise 3

Biological process: Fatty acid degradation
Effector: Palmitoyl-CoA; Oleoyl-CoA
Regulator family: GntR/Others
Regulator locus tag: b1187
Regulog: FadR - Enterobacteriales
Regulator type: Transcription factor
Regulation mode: activator (repressor)
Size: 14 genes in 12 operons
Method: comparative genomics reconstruction; positions are relative to the first gene's start codon

Regulated operons:
Operon yebV
  Site: GACTGGTCGTACCACAA at -43 (score 3.6)
  yebV (b1836): hypothetical protein
Operon fadH
  Site: AACTCATCCGACCACAT at -46 (score 4.9)
  fadH (b3081): 2,4-dienoyl-CoA reductase [NADPH] (EC 1.3.1.34)
Operon fadE
  Site: AAGTGGTCAGACCTCCT at -38 (score 4.5)
  fadE (b0221): Acyl-CoA dehydrogenase, short-chain specific (EC 1.3.99.2)
Operon fadI-fadJ
  Site: ATCAGGTCAGACCACTT at -43 (score 5.1)
  fadI (b2342): FadI component of anaerobic fatty acid oxidation complex
  fadJ (b2341): FadJ component of anaerobic fatty acid oxidation complex
Operon fadB-fadA
  Site: ATCTGGTACGACCAGAT at -42 (score 5.1)
  fadB (b3846): fatty oxidation complex, alpha subunit FadB
  fadA (b3845): fatty oxidation complex, beta subunit FadA
Operon iclR
  Site: AACTCATCGGATCAGTT at -86 (score 4.5)
  iclR (b4018): Acetate operon transcriptional repressor, IclR family
Operon fabA
  Site: AACTGATCGGACTTGTT at -74 (score 4.5)
  fabA (b0954): 3-hydroxydecanoyl-[acyl-carrier-protein] dehydratase (EC 4.2.1.60)
Operon fadL
  Sites: AGCTGGTCCGACCTATA at -126 (score 4.2); CACTGGTCTGATTTCTA at -102 (score 4.4)
  fadL (b2344): Long-chain fatty acid transport protein
Operon fadD
  Site: AGCTGGTATGATGAGTT at -89 (score 4.4)
  fadD (b1805): Long-chain-fatty-acid--CoA ligase (EC 6.2.1.3)
Operon fadM
  Site: AAGAGGTCATACCAGTT at -59 (score 4.5)
  fadM (b0443): Long-chain acyl-CoA thioesterase FadM (EC=3.1.2.-)
Operon fadR
  Site: CTCTGGTATGATGAGTC at -51 (score 4.3)
  fadR (b1187): Transcriptional regulator for fatty acid degradation FadR, GntR family
Operon fabB
  Site: GGCTGATCGGACTTGTT at -83 (score 3.3)
  fabB (b2323): 3-oxoacyl-(acyl carrier protein) synthase
